Agmatine biosynthesis in Saccharolobus islandicus (strain Y.N.15.51 / Yellowstone #2) (Sulfolobus islandicus)

Class: Amine and polyamine biosynthesis

Sub-pathway: agmatine from L-arginine
Step 1 of 1: Arginine decarboxylase proenzyme, gene YN1551_1244, UniProt C3NGS9, EC 4.1.1.19
  L-arginine + H(+) = agmatine + CO2 [RHEA:17641]
  Cofactors: pyruvate
  Evidence for the pathway: by sequence model
